Causal activity model. Organism: Homo sapiens.

1. activity of RPS6KB1 [PMID 31915252]
   is causally upstream of or within TORC1 signaling [PMID 31915252]
2. activity of PIK3CA [PMID 31915252]
   is causally upstream of or within TORC2 signaling [PMID 31915252]
3. activity of PIK3CA [PMID 31915252]
   is causally upstream of or within step 4 (positive regulation of protein kinase activity) [PMID 31915252]
4. positive regulation of protein kinase activity
   input: AKT1 [PMID 31915252]
5. activity of MTOR [PMID 31915252]
   is causally upstream of or within step 6 (protein phosphorylation) [PMID 31915252]
6. protein phosphorylation
   input: RPS6KB1 [PMID 31915252]
7. activity of MTOR [PMID 31915252]
   is causally upstream of or within TORC1 signaling [PMID 31915252]
8. activity of MTOR [PMID 31915252]
   is causally upstream of or within TORC2 signaling [PMID 31915252]
9. activity of MTOR [PMID 31915252]
   is causally upstream of or within positive regulation of protein kinase activity [PMID 31915252]
10. protein binding, enabled by RICTOR [PMID 31915252]
   input: SESN2 [PMID 31915252]
11. protein binding, enabled by RICTOR [PMID 31915252]
   input: WDR59 [PMID 31915252]
12. activity of WDR24 [PMID 31915252]
   is causally upstream of or within step 13 (protein localization to plasma membrane) [PMID 31915252]
13. protein localization to plasma membrane
   input: AKT1 [PMID 31915252]
14. activity of WDR59 [PMID 31915252]
   is causally upstream of or within step 15 (protein localization to plasma membrane) [PMID 31915252]
15. protein localization to plasma membrane
   input: AKT1 [PMID 31915252]
16. protein binding, enabled by WDR59 [PMID 31915252]
   input: RICTOR [PMID 31915252]
17. PH domain binding, enabled by SESN2 [PMID 31915252]
   input: AKT1 [PMID 31915252]
18. activity of SESN2 [PMID 31915252]
   is causally upstream of or within step 19 (protein localization to plasma membrane) [PMID 31915252]
19. protein localization to plasma membrane
   input: AKT1 [PMID 31915252]
20. activity of SESN2 [PMID 31915252]
   is causally upstream of or within TORC2 signaling [PMID 31915252]
21. protein binding, enabled by SESN2 [PMID 31915252]
   input: RICTOR [PMID 31915252]
22. activity of SESN2 [PMID 31915252]
   is causally upstream of or within step 23 (activation of protein kinase activity) [PMID 31915252]
23. activation of protein kinase activity
   input: AKT1 [PMID 31915252]
24. protein binding, enabled by AKT1 [PMID 31915252]
Other statements:
- AKT1
- SESN2
- SESN2 (part of GATOR2 complex) [PMID 31915252]
- activation of protein kinase activity
- molecular_function

Gene products: AKT1, MTOR, PIK3CA, RICTOR, RPS6KB1, SESN2, WDR24, WDR59

Model: enabled by RPS6KB1 Hsap PMID:31915252